Relations of Homo sapiens TP53I3 in HumanCyc, through Pathway Commons
These relations were computed from reaction records, so a cited paper may support only one of the underlying steps.

TP53I3 controls consumption of quinone.
TP53I3 controls production of semiquinone [PMID 19349281].